3',5'-T2AM (cpd23703) in ModelSEED biochemistry

formula C14H14I2NO2, charge 1, mass 481.0; SMILES [NH3+]CCc1ccc(Oc2cc(I)c(O)c(I)c2)cc1; InChIKey JNKNXEJLUBMMOQ-UHFFFAOYSA-O

Synonyms: 3',5'-diiodothyronamine; 4-[4-(2-aminoethyl)phenoxy]-2,6-diiodo-phenol

MetaCyc CPD-13020

Formed in:
- 3,3',5'-triiodothyronamine + Donor-H2 <=> H+ + I- + Acceptor + 3',5'-T2AM (rxn22360)
Consumed in:
- 3',5'-T2AM + Donor-H2 <=> H+ + I- + Acceptor + 3'-iodothyronamine (rxn22362)